Text mining of the figure suggests these Homo sapiens genes: SRC, EGFR, CXCR4, CDH1, IGF1R, CXCL12

Caption: Estrogen pathway in lung carcinogenesis and its relevance on therapy. Through non-genomic and genomic pathways, estrogen promotes cell proliferation, tumor growth, angiogenesis, cell migration, immunosuppressive responses, and tumor progression since tumor cells overexpressed ERβ. ARO expression maintains elevated E2 levels. The functional relationship between EGFR/EGF and E2/ER pathways sustain the E2 production through ARO expression and the EGFR activation in EGF absence. Preclinical studies have shown antiestrogen treatment efficacy, and in clinical trials, antiestrogen drugs have improved the clinical benefits of TKI and chemotherapy.
Paper: An Overview of Lung Cancer in Women and the Impact of Estrogen in Lung Carcinogenesis and Lung Cancer Treatment. Vianey Rodriguez-Lara, et al. Front Med (Lausanne). 2021;8:600121. PMC8165182, F1
Pathway figure: An Overview of Lung Cancer in Women and the Impact of Estrogen in Lung Carcinogenesis and Lung Cancer Treatment
